Compound: Long-chain acid anion
KEGG compound C03129

## Properties
- Formula: C3H4O2R(C2H4)n

## Reactions
- Acylglycerone phosphate + Long-chain alcohol <=> O-Alkylglycerone phosphate + Long-chain acid anion (R04311, EC 2.5.1.26)

## Cross-references
- PubChem: 6021
